MNXR156843: Exchange of Homocitrulline

Reaction: L-homocitrulline [side 1] = L-homocitrulline [side 2]
Mass and charge balanced. Transport between compartments.
Compounds:
- L-homocitrulline (MNXM4639; chebi:58148), C7H15N3O3, charge 0, SMILES NC(=O)NCCCC[C@H]([NH3+])C(=O)[O-]

The same reaction in each source database:
- BiGG EX_hmcr_e (Exchange of Homocitrulline): Homocitrulline [model boundary] = Homocitrulline [extracellular]
- BiGG HMCRNt (Transport of Homocitrulline): Homocitrulline [extracellular] = Homocitrulline [cytosol]
- VMH HMCRNt: Homocitrulline [cytosol] => Homocitrulline [extracellular]
